Rps4l (MGI:MGI:1913434)
GO-CAM causal activity model. Organism: Mus musculus.

Other statements:
- Rps4l (located in nucleolus) [direct assay: PMID 23500592]
- Rps4l (part of cytosolic small ribosomal subunit (part of testis)) [direct assay: PMID 23500592]